RHEA:69052: nitrosourea synthase

Enzyme classification: EC 1.14.13.250, nitrosourea synthase
Equation: N(omega)-methyl-L-arginine + 2 NADH + 3 O2 + H(+) = N(delta)-hydroxy-N(omega)-methyl-N(omega)-nitroso-L-citrulline + 2 NAD(+) + 3 H2O
Participants:
- N(omega)-methyl-L-arginine [(2S)-2-ammonio-5-{[iminio(methylamino)methyl]amino}pentanoate]: CHEBI:114953; formula C7H17N4O2, charge 1; SMILES CNC(=[NH2+])NCCC[C@H]([NH3+])C(=O)[O-]
- H(+) [hydron]: CHEBI:15378; formula H, charge 1; SMILES [H+]
- 2 x NADH [NADH(2−)]: CHEBI:57945; formula C21H27N7O14P2, charge -2; SMILES NC(=O)C1=CN([C@@H]2O[C@H](COP(=O)([O-])OP(=O)([O-])OC[C@H]3O[C@@H](n4cnc5c(N)ncnc54)[C@H](O)[C@@H]3O)[C@@H](O)[C@H]2O)C=CC1
- 3 x O2 [dioxygen]: CHEBI:15379; formula O2, charge 0; SMILES O=O
- N(delta)-hydroxy-N(omega)-methyl-N(omega)-nitroso-L-citrulline [Nδ-hydroxy-Nω-methyl-Nω-nitroso-L-citrulline zwitterion]: CHEBI:143209; formula C7H14N4O5, charge 0; SMILES CN(N=O)C(=O)N(O)CCC[C@H]([NH3+])C(=O)[O-]
- 2 x NAD(+) [NAD(1−)]: CHEBI:57540; formula C21H26N7O14P2, charge -1; SMILES NC(=O)c1ccc[n+]([C@@H]2O[C@H](COP(=O)([O-])OP(=O)([O-])OC[C@H]3O[C@@H](n4cnc5c(N)ncnc54)[C@H](O)[C@@H]3O)[C@@H](O)[C@H]2O)c1
- 3 x H2O [water]: CHEBI:15377; formula H2O, charge 0; SMILES O
Reaction SMILES (left to right): CNC(=[NH2+])NCCC[C@H]([NH3+])C(=O)[O-].NC(=O)C1=CN([C@@H]2O[C@H](COP(=O)([O-])OP(=O)([O-])OC[C@H]3O[C@@H](N4C=NC5=C4N=CN=C5N)[C@H](O)[C@@H]3O)[C@@H](O)[C@H]2O)C=CC1.NC(=O)C1=CN([C@@H]2O[C@H](COP(=O)([O-])OP(=O)([O-])OC[C@H]3O[C@@H](N4C=NC5=C4N=CN=C5N)[C@H](O)[C@@H]3O)[C@@H](O)[C@H]2O)C=CC1.O=O.O=O.O=O.[H+]>>CN(N=O)C(=O)N(O)CCC[C@H]([NH3+])C(=O)[O-].NC(=O)C1=CC=C[N+]([C@@H]2O[C@H](COP(=O)([O-])OP(=O)([O-])OC[C@H]3O[C@@H](N4C=NC5=C4N=CN=C5N)[C@H](O)[C@@H]3O)[C@@H](O)[C@H]2O)=C1.NC(=O)C1=CC=C[N+]([C@@H]2O[C@H](COP(=O)([O-])OP(=O)([O-])OC[C@H]3O[C@@H](N4C=NC5=C4N=CN=C5N)[C@H](O)[C@@H]3O)[C@@H](O)[C@H]2O)=C1.[H]O[H].[H]O[H].[H]O[H]
Status: approved, chemically balanced.
Cross-references: MetaCyc RXN-22538; KEGG R12921

Enzymes curated in Swiss-Prot (1 proteins, 1 organisms):
- Streptomyces achromogenes subsp. streptozoticus: sznF, Nitrosourea synthase (A0A411MR89; physiological direction left-to-right; experimental; PMID:30728519, PMID:30763082, PMID:32511919)

Literature: PMID:33468680, PMID:30728519, PMID:30763082, PMID:32511919, PMID:34004115
